Ursodeoxycholic Acid
Rattus, Comparative Toxicogenomics Database, MeSH D014580

Ursodeoxycholic Acid affects the expression of mRNA:
- ABCC1, ABCG5, ABCG8, CYP7A1 (PMID 15452192)

Interactions in context:
- ABCB11 protein affects the transport of Ursodeoxycholic Acid (PMID 15297262)
- SLC10A1 protein affects the transport of Ursodeoxycholic Acid (PMID 15297262)
